Enzyme: Transferred to 1.14.19.22
EC 1.3.1.35
Class: Oxidoreductases > Acting on the CH-CH group of donors > With NAD+ or NADP+ as acceptor

[Comment]
  Transferred entry: phosphatidylcholine desaturase. Now EC 1.14.19.22, microsomal oleoyl-lipid 12-desaturase

[History]
  EC 1.3.1.35 created 1984, deleted 2015
